AP4B1 (Homo sapiens): relations recorded in Comparative Toxicogenomics Database
Pathway Commons computed the links between genes from records about chemicals. Many just mean that two genes share a chemical or a treatment in the cited papers.

AP4B1 is affected by 17beta-estradiol [PMID 20106945]; CGP 52608 [PMID 28238834]; Resveratrol [PMID 23557933]; Zinc deficiency [PMID 18593933]; bisphenol A [PMID 34947998, 36232920]; cadmium atom [PMID 35301059]; chloropicrin [PMID 26352163]; cyclosporin A [PMID 20106945, 27989131]; paracetamol [PMID 26690555]; urethane [PMID 28818685]; zoledronic acid [PMID 24714768].
AP4B1 is in a complex with RORA.